hsa-miR-4289
Homo sapiens, miRTarBase

Content: experimentally tested microRNA to target interactions; genes are those of the organism named

Weak evidence from HITS-CLIP, PMID 19536157 (6):
HPGD MARCHF4 PARD6B SLC25A21 TOR1A ZNF35

Weak evidence from HITS-CLIP, PMID 23313552 (3):
- CPEB4 (cytoplasmic polyadenylation element binding protein 4)
- REL (REL proto-oncogene, NF-kB subunit)
- NT5DC3 (5'-nucleotidase domain containing 3)

Weak evidence from HITS-CLIP, PMID 23824327 (6):
DUSP10 MEAF6 NNT NOX5 SMNDC1 UBE2QL1

Weak evidence from HITS-CLIP, PMID 27418678 (2):
- GFRA1 (GDNF family receptor alpha 1)
- SMIM7 (small integral membrane protein 7)

Weak evidence from PAR-CLIP, PMID 20371350 (20):
ANGPTL3, CALU, CFAP418, DNAJC10, EIF4E, GALNT4, GALNT8, LDHD, LPP, ORC4, POC1B-GALNT4, POTEG, POTEM, PPIP5K2, SFT2D2, SIGLEC14, SOD2, SULT1B1, XIAP, ZNF620

Weak evidence from PAR-CLIP, PMID 21572407 (4):
ARF6 ARSJ METAP2 SALL1

Weak evidence from PAR-CLIP, PMID 22012620 (3):
- QSER1 (glutamine and serine rich 1)
- RBM43 (RNA binding motif protein 43)
- ZMAT3 (zinc finger matrin-type 3)

Weak evidence from PAR-CLIP, PMID 22100165 (2):
CASS4 HLF

Weak evidence from PAR-CLIP, PMID 22291592 (1):
- PAX6 (paired box 6)

Weak evidence from PAR-CLIP, PMID 23446348 (6):
DAZAP2, MRPL17, CEP350, MAP3K21, KLHL36, ZNF85

Weak evidence from PAR-CLIP, PMID 23592263 (8):
ACTB, BZW1, C8orf58, MYC, SDHD, SEMA6A, SON, TMED5

Weak evidence from PAR-CLIP, PMID 24398324 (6):
CTBP1, DNTTIP2, INTU, MBD4, TMEM106B, ZNF106

Weak evidence from PAR-CLIP, PMID 26701625 (2):
- CDKN1A (cyclin dependent kinase inhibitor 1A)
- TIMP1 (TIMP metallopeptidase inhibitor 1)

Weak evidence from PAR-CLIP, PMID 27292025 (4):
C5orf46, DLGAP3, LINC03040, REEP4
